Protoheme biosynthesis in Mycolicibacterium vanbaalenii (strain DSM 7251 / JCM 13017 / BCRC 16820 / KCTC 9966 / NRRL B-24157 / PYR-1) (Mycobacterium vanbaalenii)

Class: Porphyrin-containing compound metabolism

Member: Coproporphyrin III ferrochelatase, gene cpfC (Mvan_2754), UniProt A1T8R1, EC 4.99.1.9
  coproporphyrin III + Fe(2+) => Fe-coproporphyrin III + 2 H(+) [RHEA:49572]
  Location: Cytoplasm
  Evidence for the pathway: by sequence model
